MetaCyc pathway: diphyllin biosynthesis

2 reactions in ModelSEED biochemistry, ordered through shared intermediates.

1. rxn22908 | RXN-12441.c | NADPH + O2 + H+ + Justicidin B => H2O + NADP + Diphyllin | EC 1.14.13.-
2. rxn45124 | unnamed reaction | O2 + Justicidin B + Reduced flavin <=> H2O + H+ + Diphyllin + Flavin

Classes: Lignan Biosynthesis; Phenylpropanoid Derivative Biosynthesis; Secondary Metabolite Biosynthesis